Reaction: UDP-N-acetyl-alpha-D-muramoyl-L-alanyl-gamma-D-glutamyl-L-lysyl-D-alanyl-D-alanine + L-Alanyl-tRNA = UDP-N-acetylmuramoyl-L-alanyl-gamma-D-glutamyl-N6-(L-alanyl)-L-lysyl-D-alanyl-D-alanine + tRNA
Not balanced or not checked.

The same reaction in each source database:
- ModelSEED: UDPMurAc(oyl-L-Ala-D-gamma-Glu-L-Lys-D-Ala-D-Ala) + L-Alanyl-tRNA = H+ + UDP-N-acetylmuramoyl-L-alanyl-D-glutamyl-N6-(L-alanyl)-L-lysyl-D- alanyl-D-alanine + tRNA

Names: L-alanyl-tRNA:UDP-N-acetylmuramoyl-L-alanyl-D-glutamyl-L-lysyl-D-alanyl-D-alanine N6-alanyltransferase

Source identifiers: ModelSEED rxn14201
MetaNetX MNXR151616
